L-proline biosynthesis in Teredinibacter turnerae (strain ATCC 39867 / T7901)

Class: Amino-acid biosynthesis

Sub-pathway: L-glutamate 5-semialdehyde from L-glutamate
Step 1 of 2: Glutamate 5-kinase, gene proB (TERTU_0963), UniProt C5BQB5, EC 2.7.2.11
  L-glutamate + ATP = L-glutamyl 5-phosphate + ADP [RHEA:14877]
  Location: Cytoplasm
  Evidence for the pathway: by sequence model
Step 2 of 2: Gamma-glutamyl phosphate reductase, gene proA (TERTU_0600), UniProt C5BNN0, EC 1.2.1.41
  L-glutamate 5-semialdehyde + phosphate + NADP(+) = L-glutamyl 5-phosphate + NADPH + H(+) [RHEA:19541]
  Location: Cytoplasm
  Function: Catalyzes the NADPH-dependent reduction of L-glutamate 5-phosphate into L-glutamate 5-semialdehyde and phosphate. The product spontaneously undergoes cyclization to form 1-pyrroline-5-carboxylate.
  Evidence for the pathway: by sequence model
